A mathematical model


Rules and equations
- d(Tl)/dt = 1 / (V * rho * Cp) * (hc * AT * (Tg - Ts) + fepi * sig * (R^2 * 12.5664 - Se * 10000) * (Tg^4 - Ts^4) * 0.0001 - U * AT * (Tl - Ts) - LH2O * k * AT * (Hs - H)) * 16.6667
- V = 1 * R^3 * 4.18879 - 1 * (R * hw^2 * 3 - hw^3) * 1.0472
- d(hw)/dt = k / rho * AT * (Hs - H) / (hw * (R * 2 - hw)) * 5.30516
- As = (R * hw * 2 - hw^2) * 0.000314159
- fepisig = fepi * sig
- Se = R * (R * 2 - hw) * 0.000628319
- AT = As + Se
- hc = shw * Le^0.666667 * k

Parameters
Hs = 0.018 scalar; rho = 1 g/cm^3; Ts = 297.352 K; sig = 4.9e-08 kcal/(hr*m^2*K^4); U = 22 kcal/(hr*m^2*K); R = 10 cm; Tl = 312.15 K; Tg = 312.15 K; Cp = 1 kcal/(kg*K); H = 0.011 scalar; LH2O = 583 kcal/kg; shw = 0.24 kcal/(kg*K)
Le = 1.15 scalar; k = 80 kg/(hr*m^2); hw = 6.5 cm; fepi = 0.622 scalar

This is Botijo_0 (Physiome JSim model).



MODEL NUMBER: 0313 MODEL NAME:Botijo SHORT DESCRIPTION: Water cooling by evaporation from an earthenware jug. Model fits data sets Temp and Mass. Analog to lung exchange. END DETAILED DESCRIPTION: Model is from the paper by J.I. Zubizarreta and G. Pinto (see referernces)
The model exhibits the basis of evaporative heat loss, as in the panting of dogs or the normal water and heat loss occuring with normal breathing due to evaporation from tracheal walls.
This model provides a "quantitative explanation of an ancient method of chilling water." Earthenware pitchers with a spout and handel (botijo in Spanish) have been used to hold and chill drinking water. The slightly porous, clay-based pot allows water to transfer through the wall of the pitcher and evaporate into the ambient environment. The energy needed for evaporation (i.e., latent heat of vaporization) is balanced by a reduction in the internal energy of the liquid inside the botijo.
REFERENCES: Zubizarreta, J.I. and Pinto, G. An Ancient method for cooling water explained by mass and heat transfer. Chem. Eng. Educ. 1995, 29, 96.
KEY WORDS: Mass, heat, transfer, evaporation, cooling, botijo, quantitative, education, chilling, water, ceramic, porous
REVISION HISTORY: Written 01/28/2011 Joseph C. Anderson Description amended by JBB 14mar11.
JSim SOFTWARE COPYRIGHT AND REQUEST FOR ACKNOWLEDGMENT OF USE:
JSim software was developed with support from NIH grants HL088516, and HL073598. Please cite these grants in any publication for which this software is used and send one reprint of published abstracts or articles to the address given below. Academic use is unrestricted. Software may be copied so long as this copyright notice is included.
Contact Information:
The National Simulation Resource, Director J. B. Bassingthwaighte, Department of Bioengineering, University of Washington, Seattle, WA 98195-5061